MNXR109895: sarcosine:oxygen oxidoreductase (deaminating)

Reaction: methylamine + glyoxylate + H2O2 = sarcosine + O2 + H2O
Mass and charge balanced.
Compounds:
- methylamine (MNXM255; chebi:59338), CH6N, charge 1, SMILES [H]C([H])([H])[N+]([H])([H])[H]
- glyoxylate (MNXM69; chebi:36655), C2HO3, charge -1, SMILES O=CC(=O)[O-]
- H2O2 (MNXM732620; chebi:16240), H2O2, charge 0, SMILES [H]OO[H]
- sarcosine (MNXM300; chebi:57433), C3H7NO2, charge 0, SMILES C[NH2+]CC(=O)[O-]
- O2 (MNXM735438; chebi:15379), O2, charge 0, SMILES O=O
- H2O (WATER; mnx:WATER), H2O, charge 0, SMILES [H]O[H]
EC numbers: 1.4.3.19 (glycine oxidase)

The same reaction in each source database:
- KEGG R05862 (sarcosine:oxygen oxidoreductase (deaminating)): Sarcosine + H2O + Oxygen <=> Glyoxylate + Methylamine + Hydrogen peroxide
- MetaCyc RXN-8673 (glycine:oxygen oxidoreductase (deaminating)): sarcosine + H2O + dioxygen => glyoxylate + methylamine + hydrogen peroxide
- Rhea 15165: sarcosine + O2 + H2O = methylamine + glyoxylate + H2O2
- SABIO-RK 5451: H2O + O2 + Sarcosine = Glyoxylate + H2O2 + Methylamine
- ModelSEED rxn04093 (sarcosine:oxygen oxidoreductase (deaminating); R05862; glycine oxidase; glycine:oxygen oxidoreductase (deaminating)): H2O + O2 + Sarcosine = H2O2 + Glyoxalate + Methanamine
